Schematic model of the IFI27-mediated antiviral effect on HBV transcription
Interferon alpha-inducible protein 27 (IFI27) inhibits hepatitis B virus (HBV) transcription through downregulating cellular transcription factor C/EBPα. Xiaoyang Yu, et al. J Virol. 2025 Nov;99(11). PMC12646010, F10

The schematic model of the IFI27-mediated antiviral effect on HBV transcription. HBV infects hepatocytes via NTCP-mediated virus entry, followed by cccDNA minichromosome establishment in the cell nucleus, where the cellular transcription factor C/EBPα binds to HBV cccDNA and promotes viral transcription. Upon IFNα treatment, the engagement of IFNα with the heterodimeric interferon alpha receptor 1/2 (IFNAR1/2) activates the intracellular JAK-STAT signaling pathway, leading to induction of ISGs, including IFI27. The upregulation of IFI27 expression in the cytoplasm facilitates the proteasomal degradation of C/EBPα via recruiting an E3 ubiquitin ligase SKP2 for C/EBPα ubiquitination, thereby leading to the downregulation of nuclear levels of C/EBPα and subsequent HBV transcription. See the text for more details. The model figure was created with BioRender.com

Possible Homo sapiens genes, matched automatically to the figure's text: SKP2, UBC, EBP, IFI27, IRF9, IFNAR1, IFNAR2, TYK2, JAK1, STAT1, STAT2
